Pathway: oxidative phosphorylation
Organism: Sulfolobus acidocaldarius (strain ATCC 33909 / DSM 639 / JCM 8929 / NBRC 15157 / NCIMB 11770)

Class: Energy metabolism

Member: Quinol oxidase subunit 1/3, gene soxM (Saci_2263), UniProt P39481, EC 1.10.3.-
  2 a quinol + O2 = 2 a quinone + 2 H2O [RHEA:55376]
  Cofactors: Cu(2+), heme
  Location: Cell membrane; Multi-pass membrane protein
